Pathway figure: Hierarchical organization of Gene Ontology terms
Paper: Humic Acid Induces an Adaptive Stress Response During Early Signaling in Rice. José Nivaldo de Oliveira Sátiro, et al. Physiol Plant. 2026 Apr 19;178(2). PMC13092416, F7

Caption: Hierarchical organization of Gene Ontology terms. Molecular Function: (A) oxidoreductase activity and glutathione transferase activity, Biological Process: (B) response to chemical, (C) glutathione metabolic process, (D) response to wounding, (E) oxylipin metabolic process, (F) regulation of jasmonic acid‐mediated signaling pathway, (G) regulation of defense response, and Cellular Component: (H) extracellular region. The significantly enriched and interconnected terms are color‐coded according to their significance
